Automatic matches of the figure's words to Homo sapiens gene names (unchecked): IGF1, MTOR, TSC2, TSC1, RHEB

Caption: Proposed model for the regulation of mTOR signaling in conditions of overnutrition and the cardiorenal syndrome (CRS). Accordingly, mTORC1 relies upon Raptor to enable mTORC1 to bind to its substrates and regulate autophagy, ribosome biogenesis, and protein synthesis. Factors affecting mTORC1 activation include growth factors, amino acids, energy availability, and hypoxia. For example, the mTORC2 pathway can be activated by both insulin and insulin-like growth factor one (IGF1). In turn, mTORC2 regulates cell survival, metabolism, and proliferation by mediating the Akt, PKC, and glucocorticoid-regulated kinase (SGK) signaling.
Paper: Overnutrition, mTOR signaling, and cardiovascular diseases. Guanghong Jia, et al. Am J Physiol Regul Integr Comp Physiol. 2014 Nov 15;307(10):R1198-R1206. PMC4233289, F2
Pathway figure: Proposed model for the regulation of mTOR signaling in conditions of overnutrition and the cardiorenal syndrome (CRS)
